Pathway figure: CK1Alpha-, 26 S proteasome-dependent turnover of FOXO tumour suppressors in RAS-mutant cancer cells
Paper: Oncogenic RAS-induced CK1α drives nuclear FOXO proteolysis. F Zhang, et al. Oncogene. 2018 Jan 18;37(3):363-376. PMC5799771, F7
Text mining of the figure suggests these Homo sapiens genes: MTOR, FOXO4, NRF1

Caption: A model of CK1α-, 26 S proteasome-dependent turnover of FOXO tumour suppressors in RAS-mutant cancer cells. Oncogenic RAS, via its downstream PI3K/AKT/mTOR effector pathway, increases CK1α protein abundance. Sequential phosphorylation of specific serine residues of FOXO3A and FOXO4 tumour suppressors by AKT and CK1α earmark them for further modifications, leading to their proteolytic degradation by nuclear proteasomes. Oncogenic RAS also drives Nrf1/2-dependent expression of proteasome subunits to elevate abundance and activity of the 26 S proteasomes for proteolytic eradication of nuclear FOXO3A and FOXO4 from RAS-mutant cancer cells. Blockade of CK1α abundance or activity (by RNAi or D4476), or inhibition of 26 S proteasome stabilizes FOXO4 to induce caspase-dependent apoptosis of RAS-mutant cancer cells.
